1,6-anhydro-N-acetylmuramate degradation in Thiobacillus denitrificans (strain ATCC 25259 / T1)

Class: Amino-sugar metabolism

Member: Anhydro-N-acetylmuramic acid kinase, gene anmK (Tbd_0457), UniProt Q3SLK0, EC 2.7.1.170
  1,6-anhydro-N-acetyl-beta-muramate + ATP + H2O = N-acetyl-D-muramate 6-phosphate + ADP + H(+) [RHEA:24952]
  Function: Catalyzes the specific phosphorylation of 1,6-anhydro-N-acetylmuramic acid (anhMurNAc) with the simultaneous cleavage of the 1,6-anhydro ring, generating MurNAc-6-P. Is required for the utilization of anhMurNAc either imported from the medium or derived from its own cell wall murein, and thus plays a role in cell wall recycling.
  Evidence for the pathway: by sequence model
